Organism: Burkholderia pseudomallei (strain K96243)

Sub-pathway: L-alanine and anthranilate from L-kynurenine
Step 1 of 1: Kynureninase, gene kynU (BPSL0847), UniProt Q63WP4, EC 3.7.1.3
  L-kynurenine + H2O = anthranilate + L-alanine + H(+) [RHEA:16813]
  3-hydroxy-L-kynurenine + H2O = 3-hydroxyanthranilate + L-alanine + H(+) [RHEA:25143]
  Cofactors: pyridoxal 5'-phosphate
  Evidence for the pathway: by sequence model

Pathway: L-kynurenine degradation (amino-acid degradation) in Burkholderia pseudomallei (strain K96243).
